Pathway figure: Induction of EMT and breast cancer progression through aberrant activation of Aurora-A kinase activity
Paper: The mitotic kinase Aurora-A promotes distant metastases by inducing epithelial-to-mesenchymal transition in ERα+ breast cancer cells. AB D'Assoro, et al. Oncogene. ;33(5):599-610. PMC4058768, F7
Possible Homo sapiens genes, matched automatically to the figure's text: ERBB2, NEU1, NEURL1, KRAS, HRAS, NRAS, RAF1, MAPK1, MAPK3, MAPK11, MAPK12, MAPK13, MAPK14, MAPK8, MAPK9, MAPK10, ITK, SLC22A3

Caption: Induction of EMT and breast cancer progression through aberrant activation of Aurora-A kinase activity. Constitutive activation of HER-2/MAPK signaling pathway during tumor growth leads to stabilization and accumulation of Aurora-A kinase. Aurora-A kinase activation in turn increases the expression levels of HER-2/Neu receptor, creating a ‘positive feedback loop’ between HER-2/Neu and Aurora-A tumorigenic activity. Aberrant Aurora-A kinase activity induces EMT and the development of a mesenchymal phenotype responsible for distant metastases. Targeting Aurora-A kinase signaling pathway can be effective for eliminating highly invasive breast cancer cells and suppress tumor progression.
